Organism: Staphylococcus haemolyticus (strain JCSC1435)

Sub-pathway: 5-amino-1-(5-phospho-D-ribosyl)imidazole from N(2)-formyl-N(1)-(5-phospho-D-ribosyl)glycinamide
Step 1 of 2: Phosphoribosylformylglycinamidine synthase subunit PurL, gene purL (SH1888), UniProt Q4L578, EC 6.3.5.3
  N(2)-formyl-N(1)-(5-phospho-beta-D-ribosyl)glycinamide + L-glutamine + ATP + H2O = 2-formamido-N(1)-(5-O-phospho-beta-D-ribosyl)acetamidine + L-glutamate + ADP + phosphate + H(+) [RHEA:17129]
  Location: Cytoplasm
  Evidence for the pathway: by sequence model
Step 1 of 2: Phosphoribosylformylglycinamidine synthase subunit PurQ, gene purQ (SH1889), UniProt Q4L577, EC 6.3.5.3, 3.5.1.2
  N(2)-formyl-N(1)-(5-phospho-beta-D-ribosyl)glycinamide + L-glutamine + ATP + H2O = 2-formamido-N(1)-(5-O-phospho-beta-D-ribosyl)acetamidine + L-glutamate + ADP + phosphate + H(+) [RHEA:17129]
  L-glutamine + H2O = L-glutamate + NH4(+) [RHEA:15889]
  Location: Cytoplasm
  Evidence for the pathway: by sequence model
Step 2 of 2: Phosphoribosylformylglycinamidine cyclo-ligase, gene purM (SH1886), UniProt Q4L580, EC 6.3.3.1
  2-formamido-N(1)-(5-O-phospho-beta-D-ribosyl)acetamidine + ATP = 5-amino-1-(5-phospho-beta-D-ribosyl)imidazole + ADP + phosphate + H(+) [RHEA:23032]
  Location: Cytoplasm
  Evidence for the pathway: by sequence model

Sub-pathway: 5-amino-1-(5-phospho-D-ribosyl)imidazole-4-carboxylate from 5-amino-1-(5-phospho-D-ribosyl)imidazole (N5-CAIR route)
Step 1 of 2: N5-carboxyaminoimidazole ribonucleotide synthase, gene purK (SH1892), UniProt Q4L574, EC 6.3.4.18
  5-amino-1-(5-phospho-beta-D-ribosyl)imidazole + hydrogencarbonate + ATP = 5-carboxyamino-1-(5-phospho-D-ribosyl)imidazole + ADP + phosphate + 2 H(+) [RHEA:19317]
  Function: Catalyzes the ATP-dependent conversion of 5-aminoimidazole ribonucleotide (AIR) and HCO(3)(-) to N5-carboxyaminoimidazole ribonucleotide (N5-CAIR).
  Evidence for the pathway: by sequence model

Sub-pathway: 5-amino-1-(5-phospho-D-ribosyl)imidazole-4-carboxamide from 5-amino-1-(5-phospho-D-ribosyl)imidazole-4-carboxylate
Step 1 of 2: Phosphoribosylaminoimidazole-succinocarboxamide synthase, gene purC (SH1891), UniProt Q4L575, EC 6.3.2.6
  5-amino-1-(5-phospho-D-ribosyl)imidazole-4-carboxylate + L-aspartate + ATP = (2S)-2-[5-amino-1-(5-phospho-beta-D-ribosyl)imidazole-4-carboxamido]succinate + ADP + phosphate + 2 H(+) [RHEA:22628]
  Evidence for the pathway: by sequence model
Step 2 of 2: Adenylosuccinate lyase, gene purB (SH1043), UniProt Q4L7M3, EC 4.3.2.2
  N(6)-(1,2-dicarboxyethyl)-AMP => fumarate + AMP [RHEA:16853]
  (2S)-2-[5-amino-1-(5-phospho-beta-D-ribosyl)imidazole-4-carboxamido]succinate => 5-amino-1-(5-phospho-beta-D-ribosyl)imidazole-4-carboxamide + fumarate [RHEA:23920]

Sub-pathway: 5-formamido-1-(5-phospho-D-ribosyl)imidazole-4-carboxamide from 5-amino-1-(5-phospho-D-ribosyl)imidazole-4-carboxamide (10-formyl THF route)
Step 1 of 1: Bifunctional purine biosynthesis protein PurH, gene purH (SH1884), UniProt Q4L582, EC 2.1.2.3, 3.5.4.10
  (6R)-10-formyltetrahydrofolate + 5-amino-1-(5-phospho-beta-D-ribosyl)imidazole-4-carboxamide = 5-formamido-1-(5-phospho-D-ribosyl)imidazole-4-carboxamide + (6S)-5,6,7,8-tetrahydrofolate [RHEA:22192]
  IMP + H2O = 5-formamido-1-(5-phospho-D-ribosyl)imidazole-4-carboxamide [RHEA:18445]
  Evidence for the pathway: by sequence model

Sub-pathway: IMP from 5-formamido-1-(5-phospho-D-ribosyl)imidazole-4-carboxamide
Step 1 of 1: Bifunctional purine biosynthesis protein PurH, gene purH (SH1884), UniProt Q4L582, EC 2.1.2.3, 3.5.4.10
  (6R)-10-formyltetrahydrofolate + 5-amino-1-(5-phospho-beta-D-ribosyl)imidazole-4-carboxamide = 5-formamido-1-(5-phospho-D-ribosyl)imidazole-4-carboxamide + (6S)-5,6,7,8-tetrahydrofolate [RHEA:22192]
  IMP + H2O = 5-formamido-1-(5-phospho-D-ribosyl)imidazole-4-carboxamide [RHEA:18445]
  Evidence for the pathway: by sequence model

Pathway: IMP biosynthesis via de novo pathway (purine metabolism) in Staphylococcus haemolyticus (strain JCSC1435).
